Cav1.2 and Cav1.3 signaling mechanisms
From Gene to Behavior: L-Type Calcium Channel Mechanisms Underlying Neuropsychiatric Symptoms. Zeeba D. Kabir, et al. Neurotherapeutics. 2017 Jul;14(3):588-613. PMC5509628, F2

Cav1.2 and Cav1.3 signaling mechanisms. Solid lines indicate pathways that have been directly linked to Cav1.2 or Cav1.3 channels and dotted line indicates potential pathway that may be recruited. Black arrows indicate Cav1.2-specific pathways; red arrows indicate Cav1.3-specific pathways. mTORC1 = mammalian target of rapamycin complex 1; REDD1 = regulated in development and DNA damage response 1; P-MAPK = phosphorylated mitogen-activated protein kinase; P-CaMK = phosphorylated CAM-dependent protein kinase; P-eIF2α = phosphorylated eukaryotic initiation factor 2 alpha; CaN = calcineurin; P-Akt = phosphorylated protein kinase B; MEF2 = myocyte enhancer factor 2; NFAT = nuclear factor of activated T cells; P-CREB = phosphorylated cAMP response element-binding protein

Possible Homo sapiens genes, matched automatically to the figure's text: CA12, EIF2A, MECP2
